MNXR130502: reaction in the MetaNetX namespace

Reaction: STAT1 (MNXM162868) + ((IFNRJ2_activated)(SOCS1)) (MNXM163922) = ((IFNRJ2_activated)(SOCS1)(STAT1)) (MNXM163921)
Not balanced or not checked.
Compounds:
- STAT1 (MNXM162868; sabiorkM:26517)
- ((IFNRJ2_activated)(SOCS1)) (MNXM163922; sabiorkM:26538)
- ((IFNRJ2_activated)(SOCS1)(STAT1)) (MNXM163921; sabiorkM:26539)

The same reaction in each source database:
- SABIO-RK 11430: STAT1 + ((IFNRJ2_activated)(SOCS1)) = ((IFNRJ2_activated)(SOCS1)(STAT1))
